MNXR119726: reaction in the MetaNetX namespace

Reaction: cytosinine (MNXM147457) + (3S)-beta-arginine (MNXM147634) + ATP (MNXM3) = Demethylblasticidin S (MNXM148207) + 2 H(+) (MNXM1) + ADP (MNXM40333) + phosphate (MNXM9)
Mass and charge balanced.
Compounds:
- cytosinine (MNXM147457; metacycM:CPD-17163), C10H12N4O4, charge 0, SMILES NC1=NC(=O)N([C@H]2C=C[C@H]([NH3+])[C@@H](C(=O)[O-])O2)C=C1
- (3S)-beta-arginine (MNXM147634; metacycM:CPD-17171), C6H15N4O2, charge 1, SMILES NC(=[NH2+])NCC[C@H]([NH3+])CC(=O)[O-]
- ATP (MNXM3; chebi:30616), C10H12N5O13P3, charge -4, SMILES NC1=NC=NC2=C1N=CN2[C@@H]1O[C@H](COP(=O)([O-])OP(=O)([O-])OP(=O)([O-])[O-])[C@@H](O)[C@H]1O
- Demethylblasticidin S (MNXM148207; chebi:200683), C16H24N8O5, charge 0, SMILES NC(N)=NCC[C@H](N)CC(=O)N[C@H]1C=C[C@H](N2C=CC(N)=NC2=O)O[C@@H]1C(=O)O
- H(+) (MNXM1; mnx:PROTON), H, charge 1, SMILES [H+]
- ADP (MNXM40333; chebi:456216), C10H12N5O10P2, charge -3, SMILES NC1=NC=NC2=C1N=CN2[C@@H]1O[C@H](COP(=O)([O-])OP(=O)([O-])[O-])[C@@H](O)[C@H]1O
- phosphate (MNXM9; chebi:43474), HO4P, charge -2, SMILES [H]OP(=O)([O-])[O-]
EC numbers: 6.3.2

The same reaction in each source database:
- MetaCyc RXN-15938: (3S)-beta-arginine + cytosinine + ATP => demethylblasticidin S + ADP + phosphate + H+
- ModelSEED rxn42674: ATP + cytosinine + (3S)-5-{[amino(iminio)methyl]amino}-3-ammoniopentanoate = ADP + Phosphate + H+ + demethylblasticidin S
